Candidate Homo sapiens genes, from OCR of the figure and alias matching: IL12A, IL23R, IL12B, STAT3, STAT4, TH, IRF5, IRF8, CXCR5, CD80, CD28, CD86, BATF, CD4, ICOS, PTPN22

Caption: Risk loci of human autoimmune diseases associated with the TFH developmental pathway. Multiple risk loci identified in GWAS in autoimmune diseases (indicated in red) are potentially associated with the regulation of the development and/or the function of human TFH cells. At least seven risk loci—IL12A, IL12B, IL23R, STAT3, STAT4, IRF5 and IRF8—are associated with IL-12 and IL-23. IRF8 also might contribute to TGF-β signaling by promoting the expression of TGF-β-activating integrin αvβ8 on the surface of DCs. Risk loci contain genes encoding TFH-specific molecules (such as IL21 and CXCR5), as well as genes associated with the inhibition of TFH cell development (such as PRDM1 and PTPN22). Whether and how these gene variants are associated with aberrant TFH responses in autoimmune diseases remains to be established.
Paper: Pathophysiology of T follicular helper cells in humans and mice. Hideki Ueno, et al. Nat Immunol. 2015 Feb;16(2):142-152. PMC4459756, F3
Pathway figure: Risk loci of human autoimmune diseases associated with the TFH developmental pathway
